DRP2 (Homo sapiens): relations recorded in Comparative Toxicogenomics Database
Gene-to-gene relations here were derived automatically, often by joining two papers through a shared chemical. They need not mean that one gene acts on the other.

DRP2 is affected by 2-palmitoylglycerol [PMID 37199045]; CGP 52608 [PMID 28238834]; Zinc deficiency [PMID 18356318]; acrylamide [PMID 32763439]; aristolochic acid A [PMID 33212167]; benzo[a]pyrene [PMID 27901495]; bisphenol A [PMID 27685785, 31601247]; cadmium atom [PMID 35301059, 37325564]; cocaine [PMID 19393250]; doxorubicin [PMID 29803840]; fulvestrant [PMID 31601247]; isotretinoin [PMID 20436886]; sunitinib [PMID 31533062]; urethane [PMID 28818685]; vanadyl sulfate [PMID 16330358].
DRP2 is in a complex with RORA.